carbon disulfide oxidation I (anaerobic) (MetaCyc pathway)

2 reactions in ModelSEED biochemistry, ordered through shared intermediates.

1. H2O + Carbonyl sulfide => CO2 + H+ + H2S
  RXN-1901.c, rxn23755; EC 3.13.1.7
2. H+ + H2S + Carbonyl sulfide => H2O + Carbon disulfide
  RXN-2189.c, rxn23777; EC 4.4.1.27

Classes: Carbon Disulfide Degradation; Degradation/Utilization/Assimilation-Other; Degradation/Utilization/Assimilation